EC 6.4.1.1: pyruvate carboxylase (BRENDA) (part 3 of 6)
Reaction: ATP + pyruvate + HCO3- = ADP + phosphate + oxaloacetate

Protein in Rattus norvegicus: studied in [Ahmad 1986, Libor 1978, Rowan 1978, Barden 1975, Mahan 1975, Nakashima 1975, Scrutton 1972, Thampy 1988, Griffith 1989, Salto 1990, Fransson 2006, Jitrapakdee 2008, Wallace 2010]; Zucker fatty and Zucker lean rats [Liu 2002]; Pc (P52873) [Jensen 2006, Hasan 2008]; male sprague-dawley rats [Xu 2008]
Reaction and mechanism in Rattus norvegicus: ATP + pyruvate + HCO3- + H+ = ADP + phosphate + oxaloacetate (reaction mechanism, overview) [Jitrapakdee 2008]
Natural substrates and products in Rattus norvegicus: ATP + pyruvate + HCO3- -> ADP + phosphate + oxaloacetate [Liu 2002, Hasan 2008]; ATP + pyruvate + HCO3- -> ADP + phosphate + oxaloacetate (pyruvate carboxylase, and thereby anaplerosis, is crucial for an appropriate rise in the ATP:ADP ratio in response to fuel metabolism) [Fransson 2006]; beta-cells possess compensatory systems that are activated in response to suppression of pyruvate carboxylase nzyme levels. The compensatory events include allosteric activation of pyruvate carboxylase due to increased levels of acetyl-CoA and enhanced conversion of isocitrate to 2-oxoglutarate and downstream metabolites via the cytosolic, NADP-dependent isocitrate dehydrogenase [Jensen 2006]; ATP + pyruvate + HCO3- -> ADP + phosphate + oxaloacetate (the catalyzed anaplerotic reaction is very important replenishing oxaloacetate withdrawn from the tricarboxylic acid cycle for various pivotal biochemical pathways, overview. The enzyme is allosterically regulated by acetyl-CoA and aspartate. In addition to de novo fatty acid synthesis, pyruvate carboxylase is also involved in glyceroneogenesis, a pathway for synthesizing glycerol required for fatty acid re-esterification. Physiological functions and regulation, overview) [Jitrapakdee 2008]; starvation enhances pyruvate carboxylase activity, whereas diabetes also increases gluconeogenesis through enhanced uptake of substrate and increased flux through liver pyruvate carboxylase rats [Jitrapakdee 2008]; ATP + pyruvate + HCO3- -> ADP + phosphate + oxaloacetate (the enzyme is involved in mitochondrial metabolism) [Xu 2008]
Substrates and products in Rattus norvegicus: ATP + pyruvate + HCO3- -> ADP + phosphate + oxaloacetate [Ahmad 1986, Libor 1978, Rowan 1978, Barden 1975, Mahan 1975, Nakashima 1975, Scrutton 1972, Thampy 1988, Griffith 1989, Salto 1990, Fransson 2006, Xu 2008]; ATP + pyruvate + HCO3- -> ADP + phosphate + oxaloacetate (ATP in form of MgATP2-) [Rowan 1978]; ATP + pyruvate + HCO3- + H+ -> ADP + phosphate + oxaloacetate [Jitrapakdee 2008]; ATP + pyruvate + HCO3- + H+ <=> ADP + oxaloacetate + phosphate [Wallace 2010]
Cofactors in Rattus norvegicus: biotin (enzyme contains biotin) [Ahmad 1986, Barden 1975]; ATP (as MgATP2-, dependent on) [Jitrapakdee 2008]; biotin (dependent on, biotin is covalently attached to a specific lysine residue located about 35 residues from the C-terminus) [Jitrapakdee 2008]; ATP [Xu 2008, Hasan 2008, Wallace 2010]; biotin [Wallace 2010]
Metals and ions in Rattus norvegicus: K+ (monovalent cations activate, K+ is the best) [Mahan 1975]; Mg2+ (as MgATP2-) [Jitrapakdee 2008]; Mg2+ [Xu 2008, Hasan 2008]; Mg2+ (required for activity) [Wallace 2010]
Activators (+) in Rattus norvegicus: acetyl-CoA (activates) [Libor 1978, Rowan 1978, Mahan 1975, Scrutton 1972]; methanesulfonyl-CoA (inhibition) [Libor 1978]; acetyl-CoA (in absence of acetyl-CoA the maximal rate of oxaloacetate synthesis is 21% of that observed in the presence of saturating concentrations of the activator) [Scrutton 1972]; acetyl-CoA (allosteric activator) [Jitrapakdee 2008]; starvation enhances pyruvate carboxylase activity. Pyruvate carboxylase and PEP carboxykinaseacts cooperatively [Jitrapakdee 2008]; acetyl-CoA [Wallace 2010]
Inhibitors (-) in Rattus norvegicus: 2-oxoglutarate [Libor 1978]; methanesulfonyl-CoA [Libor 1978]; Avidin [Mahan 1975]; Sodium benzoate [Griffith 1989]; phenylacetic acid (inhibition at 5 mM) [Liu 2002]; L-aspartate (allosteric inhibitor) [Jitrapakdee 2008]; phenylacetic acid [Xu 2008]; phenylacetate (weak inhibitor) [Hasan 2008]
KM in Rattus norvegicus: 0.19 mM for ATP [Rowan 1978]; 0.24 mM for ATP (pyruvate) [Rowan 1978]; 2.7 mM for HCO3- [Rowan 1978]
Specific activity in Rattus norvegicus: 34 µmol/min/mg [Ahmad 1986]; 12.1 µmol/min/mg [Thampy 1988]; 18.62 µmol/min/mg [Salto 1990]
Expression in Rattus norvegicus: up-regulated (expression of pyruvate carboxylase is be increased 2-5fold at the onset of obesity in Zucker fatty rats) [Wallace 2010]
Localisation in Rattus norvegicus: mitochondrion [Ahmad 1986, Mahan 1975, Nakashima 1975, Griffith 1989, Salto 1990, Liu 2002, Xu 2008, Hasan 2008]; mitochondrial inner membrane [Mahan 1975]; mitochondrial matrix [Jitrapakdee 2008]
Source tissue in Rattus norvegicus: liver [Ahmad 1986, Libor 1978, Barden 1975, Nakashima 1975, Scrutton 1972, Thampy 1988, Griffith 1989, Jitrapakdee 2008]; brain [Mahan 1975, Jitrapakdee 2008]; kidney (cortex) [Salto 1990, Jitrapakdee 2008]; pancreatic islet (increased activity in Zucker fatty rats) [Liu 2002]; pancreatic islet [Fransson 2006, Jitrapakdee 2008]; INS-1 cell [Jensen 2006]; pancreatic beta cell (beta-cells possess compensatory systems that are activated in response to suppression of pyruvate carboxylase nzyme levels. The compensatory events include allosteric activation of pyruvate carboxylase due to increased levels of acetyl-CoA and enhanced conversion of isocitrate to 2-oxoglutarate and downstream metabolites via the cytosolic, NADP-dependent isocitrate dehydrogenase) [Jensen 2006]; adipose tissue [Jitrapakdee 2008]; astrocyte [Jitrapakdee 2008]; erythrocyte [Jitrapakdee 2008]; tissue-specific expression, production of specific forms of PC mRNA are linked to certain physiological states, i.e. development, gluconeogenesis and lipogenesis [Jitrapakdee 2008]; neuron [Jitrapakdee 2008]; small intestine [Jitrapakdee 2008]; pancreatic beta cell (enzyme activity is preserved in the islets of obese animals, but it is reduced in the islets of animal models of type 2 diabetes) [Xu 2008]; pancreatic beta cell [Hasan 2008]
Variants in Rattus norvegicus: overexpression of v-MAFA in INS1 cells causes a 5fold increase of pyruvate carboxylase mRNA [Jitrapakdee 2008]; stable overexpression of the enzyme in INS-1 cells leads to significantly upregulated insulin secretion and cell proliferation, while enzyme downregulation by siRNA expression reduces insulin secretion and cell proliferation, phenotypes, overview [Xu 2008]; suppression by stable expression of siRNA causes impaired anaplerosis and insulin secretion in insulinoma cells, knockout in INS-1 832/13 cells, cell lines U6 and CHS, and in INS-1 832/13-derived cell lines PCX3, PC1971, PC1973, PC3064, and PC118. Insulin release in response to pyruvate alone, 2-aminobicyclo[2,2,1]heptane-2-carboxylic acid plus glutamine, or methyl succinate plus beta-hydroxybutyrate is also decreased in the PC knockdown cells, phenotype, overview [Hasan 2008]
Subunits in Rattus norvegicus: x * 125000-130000, SDS-PAGE with dithiothreitol [Ahmad 1986]; tetramer (4 * 130000, SDS-PAGE) [Barden 1975]; x * 125000, SDS-PAGE [Thampy 1988]; tetramer (4 * 124700, SDS-PAGE) [Salto 1990]; all three functional domains, biotin carboxylase, carboxytransferase and biotin carboxyl carrier protein, are located on a single polypeptide chain, domain structures, overview [Jitrapakdee 2008]; tetramer (4 * 120000-130000, alpha4) [Jitrapakdee 2008]; homotetramer [Wallace 2010]
Molecular weight in Rattus norvegicus: 130000 Da (4 * 130000, SDS-PAGE) [Barden 1975]; 125000 Da (x * 125000, SDS-PAGE) [Thampy 1988]; 124700 Da (4 * 124700, SDS-PAGE) [Salto 1990]; 501000 Da (gel filtration) [Salto 1990]
pH optimum in Rattus norvegicus: 8-8.5 [Mahan 1975]; 7.6-8.4 [Salto 1990]
pH range in Rattus norvegicus: 7-9.3 (7.0: about 65% of maximal activity, 9.3: about 35% of maximal activity) [Salto 1990]
Thermal stability in Rattus norvegicus: not cold labile [Mahan 1975]
Stability in Rattus norvegicus: inactivated reversibly and converted to protomers by incubation at 0°C in the presence of high concentrations of Cl- salts of monovalent cations. MgCl2 or sucrose prevent inactivation [Nakashima 1975]; dilution results in irreversible inactivation, which can be partially avoided by addition of acetyl-CoA. Glycerol stabilizes [Salto 1990]
Cloning in Rattus norvegicus: DNA and amino acid sequence determination and analysis, genetic structure, key cognate transcription factors regulating tissue-specific expression. Five species of enzyme mRNAs have been reported, each having the same coding sequence but differing in their 5'-untranslated regions. These mRNA variants are the product of alternative splicing of two primary transcripts initiated from two alternative promoters, the proximal and the distal promoters. Neither of these promoters contains a TATA box but both possess multiple GC boxes. Production of specific forms of PC mRNA are linked to certain physiological states, i.e. development, gluconeogenesis and lipogenesis. Two pancreatic isletspecific transcription factors, i.e. pancreatic duodenal homeobox-1or PDX1, and v-MAFA, are involved in transcriptional regulation of the enzyme in INS1 cells. Identification of a putative cAMP-responsive element in the proximal promoter of the rat PC gene, transcriptional regulation, overview [Jitrapakdee 2008]; stable overexpression in enzyme-deficient INS-1 insulinoma cell line [Xu 2008]; expression analysis of the enzyme in diverse wild-type and knockout insulinoma cell lines, overview [Hasan 2008]
Purification in Rattus norvegicus: rapid purification methods [Thampy 1988]

Protein in Geobacillus thermodenitrificans: studied in [Sueda 2004, Yong-Biao 2004, Islam 2005, Jitrapakdee 2008, Adina-Zada 2008]
Reaction and mechanism in Geobacillus thermodenitrificans: ATP + pyruvate + HCO3- + H+ = ADP + phosphate + oxaloacetate (reaction mechanism, overview) [Jitrapakdee 2008]; ATP + pyruvate + HCO3- + H+ = ADP + phosphate + oxaloacetate (reaction mechanism of ATP cleavage and biotin carboxylation, overview) [Adina-Zada 2008]
Natural substrates and products in Geobacillus thermodenitrificans: ATP + pyruvate + HCO3- <=> ADP + phosphate + oxaloacetate [Sueda 2004]; ATP + pyruvate + HCO3- -> ADP + oxaloacetate + phosphate [Yong-Biao 2004, Islam 2005]; ATP + pyruvate + HCO3- -> ADP + phosphate + oxaloacetate (the catalyzed anaplerotic reaction is very important replenishing oxaloacetate withdrawn from the tricarboxylic acid cycle for various pivotal biochemical pathways, overview) [Jitrapakdee 2008]; ATP + pyruvate + HCO3- + H+ -> ADP + phosphate + oxaloacetate [Adina-Zada 2008]
Substrates and products in Geobacillus thermodenitrificans: ATP + pyruvate + HCO3- <=> ADP + phosphate + oxaloacetate (intact enzyme and PC-(BC) chain are able to cleave ATP in the presence of free D-biotin and absence of pyruvate) [Sueda 2004]; ATP + pyruvate + HCO3- + H+ -> ADP + phosphate + oxaloacetate [Jitrapakdee 2008]; ATP cleavage by the recombinantly expressed isolated biotin carboxylase domain, overview [Jitrapakdee 2008]; ATP + pyruvate + HCO3- -> ADP + phosphate + oxaloacetate (ATP in form of MgATP2-) [Adina-Zada 2008]; ATP + pyruvate + HCO3- + H+ -> ADP + phosphate + oxaloacetate (involvement of several ionisable residues in both ATP-cleavage and biotin carboxylation) [Adina-Zada 2008]
Cofactors in Geobacillus thermodenitrificans: biotin [Sueda 2004, Yong-Biao 2004]; enzyme activities of PC-(BC) and PC-(CT+BCCP) are not dependent on acetyl-CoA [Sueda 2004]; ATP (as MgATP2-, dependent on) [Jitrapakdee 2008]; biotin (dependent on, biotin is covalently attached to a specific lysine residue located about 35 residues from the C-terminus, the main action of acetyl-CoA is to enhance the rate of the carboxylation of biotin in the overall reaction) [Jitrapakdee 2008]; ATP (as MgATP2-) [Adina-Zada 2008]; biotin (covalently attached to Lys1112) [Adina-Zada 2008]
Metals and ions in Geobacillus thermodenitrificans: Mg2+ (as MgATP2-) [Jitrapakdee 2008, Adina-Zada 2008]
Activators (+) in Geobacillus thermodenitrificans: acetyl-CoA [Islam 2005]; acetyl CoA (enzyme activator, major effect is to promote the carboxylation of biotin, reduces the Kms for both MgATP2- and biotin, overview) [Adina-Zada 2008]
Inhibitors (-) in Geobacillus thermodenitrificans: MgATP2- (substrate inhibition) [Adina-Zada 2008]
Ki in Geobacillus thermodenitrificans: 0.4 mM for MgATP2- (pH 7.8, 30°C, in absence of acetyl-CoA) [Adina-Zada 2008]; 0.5 mM for MgATP2- (pH 7.8, 30°C, in presence of acetyl-CoA) [Adina-Zada 2008]
KM in Geobacillus thermodenitrificans: 0.31 mM for pyruvate (pH 8, 30°C) [Sueda 2004]; 0.46-0.87 mM for ATP (pH 8, 30°C) [Sueda 2004]; 0.54-1.03 mM for ATP (pH 8, 30°C, ATP-cleavage in absence of pyruvate) [Sueda 2004]; 29.9 mM for HCO3- (pH 8, 30°C) [Sueda 2004]; 62.2 mM for HCO3- (pH 8, 30°C, ATP-cleavage in absence of pyruvate) [Sueda 2004]; 0.28 mM for pyruvate (D762N) [Yong-Biao 2004]; 0.29 mM for pyruvate (D762E) [Yong-Biao 2004]; 0.3 mM for pyruvate (wild type) [Yong-Biao 2004]; 0.41 mM for pyruvate (K712R) [Yong-Biao 2004]; 0.44 mM for pyruvate (E576D) [Yong-Biao 2004]; 0.49 mM for pyruvate (E592Q) [Yong-Biao 2004]; 0.58 mM for pyruvate (D713E) [Yong-Biao 2004]; 1.16 mM for pyruvate (D713N) [Yong-Biao 2004]; 1.2 mM for pyruvate (D649N) [Yong-Biao 2004]; 1.62 mM for pyruvate (E576Q) [Yong-Biao 2004]; 16.2 mM for pyruvate (D543E) [Yong-Biao 2004]; 0.039 mM for pyruvate [Islam 2005]; stopped flow kinetics using fluorescent ATP analogue formycin A-5'-triphosphate, presence of biotin enhanced binding, kinetics of free biotin carboxylation [Adina-Zada 2008]; 0.6 mM for ATP (pH 7.8, 30°C, in presence of acetyl-CoA) [Adina-Zada 2008]; 1.8 mM for ATP (pH 7.8, 30°C, in absence of acetyl-CoA) [Adina-Zada 2008]; 3.3 mM for biotin (pH 7.8, 30°C, in presence of acetyl-CoA) [Adina-Zada 2008]; 18 mM for biotin (pH 7.8, 30°C, in absence of acetyl-CoA) [Adina-Zada 2008]
Specific activity in Geobacillus thermodenitrificans: 0.004 µmol/min/mg (free biotin carboxylation activity of the mutant K1112A in absence of acetyl-CoA at 25 mM) [Adina-Zada 2008]; 0.005 µmol/min/mg (free biotin carboxylation activity of the mutant K1112A in presence of acetyl-CoA at 25 mM) [Adina-Zada 2008]
Variants in Geobacillus thermodenitrificans: polypeptide chain is divided into two chains, between the biotin carboxylase and carboxyltransferase domains, resulting in two proteins PC-(BC) and PC-(CT+BCCP) with retained enzyme activity [Sueda 2004]; D543E (mutant with decreased activity) [Yong-Biao 2004]; D649N (mutant with decreased activity) [Yong-Biao 2004]; D713E (mutant with decreased activity) [Yong-Biao 2004]; D713N (mutant with decreased activity) [Yong-Biao 2004]; D762E (mutant with decreased activity) [Yong-Biao 2004]; D762N (mutant with decreased activity) [Yong-Biao 2004]; E576D (mutant with decreased activity) [Yong-Biao 2004]; E576Q (mutant with decreased activity) [Yong-Biao 2004]; E592Q (mutant with decreased activity) [Yong-Biao 2004]; K712Q (mutant with decreased activity) [Yong-Biao 2004]; K712R (mutant with decreased activity) [Yong-Biao 2004]; construction of an enzyme mutant form, in which the lysine residue to which the biotin is normally covalently bound is mutated to an alanine residue, this results in the production of an unbiotinylated apo-enzyme, which can, however, carboxylate free biotin in a reaction that proceeds 8fold faster in the presence of acetyl-CoA than in its absence. A chimeric enzyme mutant, comprising the biotin carboxylase domain of the nezyme from Aquifex aeolicus and the transcarboxylation and BCCP domain from Bacillus thermodenitrificans, shows an activity that is independent of acetyl-CoA, a characteristic of the Aquifex aeolicus enzyme and not the Bacillus thermodentrificans enzyme [Jitrapakdee 2008]; K1112A (site-directed mutagenesis, the mutant lacks the biotin binding site and boud biotin, it does not catalyse the complete reaction, but catalyses ATP-cleavage and the carboxylation of free biotin. Oxaloacetate decarboxylation is not catalysed, even in the presence of free biotin, suggesting that only the biotin carboxylation domain of the enzyme is accessible to free biotin. The mutant K1112A also catalyses the phosphorylation of ADP from carbamoyl phosphate) [Adina-Zada 2008]
Subunits in Geobacillus thermodenitrificans: dimer (PC-(BC) exists as a monomer and as a dimer, (CT+BCCP) exists mostly as a dimer, gel filtration) [Sueda 2004]; monomer (PC-(BC) exists as a monomer and as a dimer, gel filtration) [Sueda 2004]; tetramer (4 * 128500-137000, SDS-PAGE, gel filtration, intact enzyme) [Sueda 2004]; all three functional domains, biotin carboxylase, carboxytransferase and biotin carboxyl carrier protein, are located on a single polypeptide chain, domain structures, overview [Jitrapakdee 2008]; tetramer (4 * 120000-130000, alpha4) [Jitrapakdee 2008]
Molecular weight in Geobacillus thermodenitrificans: 51400 Da (chain PC-(BC), SDS-PAGE, monomeric form) [Sueda 2004]; 65000 Da (chain PC-(CT+BCCP), SDS-PAGE, monomeric form) [Sueda 2004]; 66200 Da (chain PC-(CT+BCCP), gel filtration, monomeric form) [Sueda 2004]; 81900 Da (chain PC-(BC), gel filtration, dimeric form) [Sueda 2004]; 128000 Da (intact enzyme, SDS-PAGE, monomeric form) [Sueda 2004]; 128200 Da (chain PC-(CT+BCCP), gel filtration, dimeric form) [Sueda 2004]; 501300 Da (intact enzyme, gel filtration, tetrameric form) [Sueda 2004]
pH optimum in Geobacillus thermodenitrificans: 7.8 (assay at, carboxylation of free biotin, ATP cleavage, and ADP phosphorylation by carbamoyl phosphate) [Adina-Zada 2008]
pH range in Geobacillus thermodenitrificans: pH profiles of the ATP-cleavage reaction in the presence and absence of free biotin [Adina-Zada 2008]
Temperature optimum in Geobacillus thermodenitrificans: 30 °C (assay at, carboxylation of free biotin, ATP cleavage, and ADP phosphorylation by carbamoyl phosphate) [Adina-Zada 2008]
Cloning in Geobacillus thermodenitrificans: two polypeptide chain: PC-(BC) and PC-(CT+BCCP) [Sueda 2004]; expression in Escherichia coli JM109 [Yong-Biao 2004]; expression of the subunits biotin carboxylase BC and carboxyl transferase CT (PC-(BC+CT)) and biotin carboxyl carrier protein BCCP (PC-(BCCP)) in Escherichia coli JM109 [Islam 2005]; DNA and amino acid sequence determination and analysis, expression mutant enzymes and of the isolated biotin carboxylase domain [Jitrapakdee 2008]; expression of His9-tagged wild-type and mutant enzymes in Escherichia coli strain BL21 [Adina-Zada 2008]
Purification in Geobacillus thermodenitrificans: recombinant His9-tagged wild-type and mutant enzymes from Escherichia coli strain BL21 by affinity chromatography [Adina-Zada 2008]
Names used in Geobacillus thermodenitrificans: PC [Islam 2005]

Protein in Gallus gallus: studied in [Libor 1978, Barden 1975, Palacian 1972, Phillips 1992, Werneburg 1993, Attwood 1996, Attwood 1991a, Graneri 1992, Carver 1988, Attwood 1995, Attwood 1992, Attwood 1991b, Attwood 2002, Branson 2000]
Natural substrates and products in Gallus gallus: ATP + pyruvate + HCO3- -> ADP + phosphate + oxaloacetate [Attwood 2002, Branson 2000]
Substrates and products in Gallus gallus: ATP + pyruvate + HCO3- -> ADP + phosphate + oxaloacetate [Libor 1978, Barden 1975, Palacian 1972, Phillips 1992, Werneburg 1993, Attwood 1996, Attwood 1991a, Graneri 1992, Carver 1988, Attwood 1995, Attwood 1992, Attwood 1991b]; ADP + carbamoyl phosphate -> ATP + ? [Attwood 1991a]; ATP + pyruvate + HCO3- -> ADP + phosphate + oxaloacetate (ATP in form of MgATP2-) [Attwood 1992]; HCO3--dependent ATP cleavage catalyzed in absence of pyruvate [Attwood 1992]; ADP + carbamoyl phosphate -> ATP + ? (at 0.3% of the rate obtained from pyruvate-carboxylation) [Attwood 1991b]
Cofactors in Gallus gallus: biotin (enzyme contains biotin) [Barden 1975]; biotin [Phillips 1992]; biotin (dependent, enzyme contains biotin) [Branson 2000]
Metals and ions in Gallus gallus: Mg2+ (activates) [Palacian 1972]; Mg2+ (Km: 0.3 mM) [Palacian 1972]; Mg2+ (activates phosphorylation of MgADP2- by carbamyl phosphate) [Attwood 1991a]; Mn2+ (does not participate directly in the reaction mechanism, but may play a structural role essential to the integrity of the enzymes tetrameric structure) [Carver 1988]; Mn2+ [Attwood 1995]; Mg2+ (10 mM) [Branson 2000]
Activators (+) in Gallus gallus: acetyl-CoA [Libor 1978, Phillips 1992, Attwood 1995]; methanesulfonyl-CoA (inhibition) [Libor 1978]; acetyl-CoA (activates phosphorylation of MgADP2- by carbamoyl phosphate) [Attwood 1991a]
Inhibitors (-) in Gallus gallus: 2-oxoglutarate [Libor 1978]; methanesulfonyl-CoA [Libor 1978]; L-cystine [Palacian 1972]; NEM [Palacian 1972]; sulfhydryl reagents (effects of ATP, acetyl-CoA, and oxalacetate on the rates of inactivation of pyruvate carboxylase by sulfhydryl reagents depend upon the anion present, the reagent used, and the phase of inactivation considered. Protection by acetyl-CoA is cooperative) [Palacian 1972]; N-(7-Dimethylamino-4-methyl-3-coumarinyl)maleimide [Werneburg 1993]; o-phthalaldehyde [Werneburg 1993]; 4-Acetamido-4'-(iodoacetyl)-aminostilbene-2,2'-disulfonic acid [Attwood 1996]; Formycin A 5'-triphosphate [Graneri 1992]; methylphosphonate [Graneri 1992]; 1,10-phenanthroline (inactivation follows pseudo-first-order kinetics, the rate of inactivation is greater at low enzyme concentrations) [Carver 1988]
KM in Gallus gallus: 0.33 mM for HCO3- (MgATP2-) [Palacian 1972]; 0.48 mM for pyruvate [Palacian 1972]; 0.027 mM for ATP (with 10 mM free Mg2+) [Attwood 1992]; 0.25 mM for pyruvate (MgATP2-, with 2 mM free Mg2+) [Attwood 1992]; 2.6 mM for HCO3- (with 10 mM free Mg2+) [Attwood 1992]; 3.4 mM for HCO3- (with 2 mM free Mg2+) [Attwood 1992]
kcat in Gallus gallus: 0.0018 s-1 for ATP (pH 7.8, 30°C, absence of acetyl CoA, 0.24 mM Mg2+) [Branson 2000]; 0.0029 s-1 for ATP (pH 7.8, 30°C, absence of acetyl CoA, 10 mM Mg2+) [Branson 2000]; 0.0049 s-1 for ATP (pH 7.8, 30°C, absence of acetyl CoA, 1 mM Mg2+) [Branson 2000]; 0.054 s-1 for ATP (pH 7.8, 30°C, presence of acetyl CoA, 1 mM Mg2+) [Branson 2000]; 0.28 s-1 for ATP (pH 7.8, 30°C, presence of acetyl CoA, 0.24 mM Mg2+) [Branson 2000]
Specific activity in Gallus gallus: 29 µmol/min/mg [Attwood 2002]; 2030 µmol/min/mg [Branson 2000]
Source tissue in Gallus gallus: liver [Libor 1978, Barden 1975, Palacian 1972, Phillips 1992, Werneburg 1993, Attwood 1996, Attwood 1991a, Graneri 1992, Carver 1988, Attwood 1995, Attwood 1992, Attwood 1991b, Attwood 2002, Branson 2000]
Subunits in Gallus gallus: tetramer (4 * 125000, SDS-PAGE) [Barden 1975]; dimer (about 12% of the total enzyme, gel filtration) [Attwood 2002]; monomer (about 10% of the total enzyme, gel filtration) [Attwood 2002]; polymer (about 4% of the total enzyme elutes as a high molecular weight species, gel filtration) [Attwood 2002]; tetramer (about 73% of the total enzyme, gel filtration) [Attwood 2002]
Molecular weight in Gallus gallus: 125000 Da (4 * 125000, SDS-PAGE) [Barden 1975]; 500000 Da (approach to equilibrium ultracentrifugation) [Barden 1975]; at high enzyme concentration the enzyme aggregates to form high molecular weight aggregates [Attwood 2002]
Stability in Gallus gallus: does not participate directly in the reaction mechanism, but may play a structural role essential to the integrity of the enzymes tetrameric structure [Carver 1988]; acetyl-CoA stabilizes quarternary structure of the enzyme [Attwood 1995]; upon dilution, there is dissociation of the catalytically active tetrameric enzyme species into inactive dimers. Reactivation of the enzyme results in reassociation of enzymic dimers into tetramers. [Attwood 2002]; dilution inactivates the enzyme, inactivation can be prevented at 10 mM Mg2+ [Branson 2000]

Protein in Staphylococcus aureus: studied in [Jitrapakdee 2008]; pycA (A0A0H3JRU9) [Xiang 2008, Yu 2009, Westerhold 2017, Lasso 2014]
Reaction and mechanism in Staphylococcus aureus: ATP + pyruvate + HCO3- + H+ = ADP + phosphate + oxaloacetate (reaction mechanism, overview) [Jitrapakdee 2008]
Natural substrates and products in Staphylococcus aureus: ATP + pyruvate + HCO3- -> ADP + phosphate + oxaloacetate (the catalyzed anaplerotic reaction is very important replenishing oxaloacetate withdrawn from the tricarboxylic acid cycle for various pivotal biochemical pathways, overview) [Jitrapakdee 2008]; ATP + pyruvate + HCO3- -> ADP + phosphate + oxaloacetate (the enzyme catalyzes the biotin-dependent production of oxaloacetate and has important roles in gluconeogenesis, lipogenesis, and other cellular processes) [Xiang 2008]
Substrates and products in Staphylococcus aureus: ATP + pyruvate + HCO3- + H+ -> ADP + phosphate + oxaloacetate [Jitrapakdee 2008]; ATP + pyruvate + HCO3- -> ADP + phosphate + oxaloacetate [Xiang 2008]; ATP + pyruvate + HCO3- -> ADP + oxaloacetate + phosphate [Yu 2009]; thermodynamic activation parameters for the pyruvate carboxylase-catalyzed carboxylation of pyruvate are largely independent of acetyl-CoA [Westerhold 2017]
Cofactors in Staphylococcus aureus: ATP (as MgATP2-, dependent on) [Jitrapakdee 2008]; biotin (dependent on, biotin is covalently attached to a specific lysine residue located about 35 residues from the C-terminus) [Jitrapakdee 2008]; ATP (dependent on) [Xiang 2008]; biotin (dependent on) [Xiang 2008]
Metals and ions in Staphylococcus aureus: Mg2+ (as MgATP2-) [Jitrapakdee 2008]; Mg2+ [Xiang 2008]
Activators (+) in Staphylococcus aureus: acetyl-CoA [Xiang 2008]; acetyl-CoA (the substrates of the biotin carboxylase and carboxyl transferase domain are energetically coupled in the presence of acetyl-CoA. Both kinetic and energetic coupling between the two domains is lost in the absence of acetyl-CoA) [Westerhold 2017]
KM in Staphylococcus aureus: 0.58 mM for pyruvate (wild-type, pH 7.5, presence of acetyl-CoA) [Yu 2009]; 1.8 mM for pyruvate (mutant Q870A, pH 7.5) [Yu 2009]; 2.3 mM for pyruvate (mutant S911A, pH 7.5) [Yu 2009]; 4.4 mM for pyruvate (wild-type, pH 7.5) [Yu 2009]
kcat in Staphylococcus aureus: 1.2 s-1 for pyruvate (mutant Q870A, pH 7.5) [Yu 2009]; 2.5 s-1 for pyruvate (mutant S911A, pH 7.5) [Yu 2009]; 6.5 s-1 for pyruvate (wild-type, pH 7.5) [Yu 2009]; 15.7 s-1 for pyruvate (wild-type, pH 7.5, presence of acetyl-CoA) [Yu 2009]
kcat/KM in Staphylococcus aureus: 0.7 mM-1 s-1 for pyruvate (mutant Q870A, pH 7.5) [Yu 2009]; 1.1 mM-1 s-1 for pyruvate (mutant S911A, pH 7.5) [Yu 2009]; 1.5 mM-1 s-1 for pyruvate (wild-type, pH 7.5) [Yu 2009]; 27.2 mM-1 s-1 for pyruvate (wild-type, pH 7.5, presence of acetyl-CoA) [Yu 2009]
Variants in Staphylococcus aureus: A610T (more than 30fold loss in catalytic efficiency) [Yu 2009]; K912T (more than 30fold loss in catalytic efficiency) [Yu 2009]; Q870A (2fold loss in catalytic efficiency) [Yu 2009]; R644A (more than 30fold loss in catalytic efficiency) [Yu 2009]; R644K (more than 30fold loss in catalytic efficiency) [Yu 2009]; S911A (1.5fold loss in catalytic efficiency) [Yu 2009]; T908A (more than 30fold loss in catalytic efficiency) [Yu 2009]; Y651A (more than 30fold loss in catalytic efficiency) [Yu 2009]
Subunits in Staphylococcus aureus: the enzyme exists predominantly as a tetramer in solution and, while it can equilibrate between the tetramer, dimer and monomer, only the tetrameric form of the enzyme catalyses the overall reaction, subunit arrangement. All three functional domains, biotin carboxylase, carboxytransferase and biotin carboxyl carrier protein, are located on a single polypeptide chain, domain structures, overview [Jitrapakdee 2008]; tetramer (4 * 120000-130000, alpha4) [Jitrapakdee 2008]; localization of a BCCP domain is located in the active site of the carboxytransferase domain that participates in the carboxyltransfer reaction [Xiang 2008]; tetramer (tetrameric organization of wild-type and isolated C-terminal region, the PC tetramerization, PT, domain is important for oligomerization, conserved mode of tetramerization) [Xiang 2008]
Crystal structure in Staphylococcus aureus: crystal structure analysis [Jitrapakdee 2008]; purified enzyme in presence of 5 mM ATP and 5 mM oxaloacetic acid, sitting drop method, room temperature, the reservoir solution contains 20% w/v PEG 3350 and 200 mM ammonium tartrate, X-ray diffraction structure determination and analysis at 2.8 A resolution [Xiang 2008]; in complex with coenzyme A, symmetrical tetramer with one coenzyme A molecule bound to each monomer. Presence of acetyl-CoA promotes a conformation for the dimer of the biotin carboxylase domain of pyruvate carboxylase that might be catalytically more competent [Yu 2009]; pyruvate carboxylase tetramers map asymmetric and symmetric architectures, which are coupled to the consecutive biotin carboxylase and carboxyltransferase enzymatic reactions respectively. The catalytic activity occurs one layer at a time [Lasso 2014]
Cloning in Staphylococcus aureus: DNA and amino acid sequence determination and analysis [Jitrapakdee 2008]
Names used in Staphylococcus aureus: pycA [Lasso 2014]

References:
[Ahmad 1986] Ahmad, F.; Ahmad, P.M.; Mendez, A. Rat liver pyruvate carboxylase. Purification, detection and quantification of apo and holo forms by immuno-blotting and by an enzyme-linked immunosorbent assay (1986), Biochem. J., 236, 527-533.
[Libor 1978] Libor, S.M.; Sundaram, T.K.; Scrutton, M.C. Pyruvate carboxylase from a thermophilic Bacillus (1978), Biochem. J., 169, 543-558.
[Rowan 1978] Rowan, A.N.; Newsholme, E.A.; Scrutton, M.C. Partial purification and some properties of pyruvate carboxylase from the flight muscle of the locust Schistocerca gregaria (1978), Biochim. Biophys. Acta, 522, 270-275.
[Barden 1975] Barden, R.E.; Taylor, B.L.; Isohashi, F.; Frey, W.H.; Zander, G.; Lee, J.C.; Utter, M.F. Structural properties of pyruvate carboxylase from chicken liver and other sources (1975), Proc. Natl. Acad. Sci. USA, 72, 4308-4312.
[Mahan 1975] Mahan, D.E.; Mushahwar, I.K.; Koeppe, R.E. Purification and properties of rat brain pyruvate carboxylase (1975), Biochem. J., 145, 25-35.
[Nakashima 1975] Nakashima, K.; Rudolph, F.B.; Wakabayashi, T.; Lardy, H.A. Rat liver pyruvate carboxylase. V. Reversible dissociation by chloride salts of monovalent cations (1975), J. Biol. Chem., 250, 331-336.
[Palacian 1972] Palacian, E.; Neet, K.E. Pyruvate carboxylase: inactivation by sulfhydryl group reagents in the presence of certain inorganic anions, substrates, and modifiers and the effects on the allosteric properties of the enzyme (1972), Biochim. Biophys. Acta, 276, 297-312.
[Scrutton 1972] Scrutton, M.C.; White, M.D. Pyruvate carboxylase from rat liver: catalytic properties in the absence, and at low concentrations, of acetyl-CoA (1972), Biochem. Biophys. Res. Commun., 48, 85-93.
[Phillips 1992] Phillips, N.F.B.; Snoswsell, M.A.; Chapman-Smith, A.; Keech, D.B.; Wallace, J.C. Isolation of a carboxyphosphate intermediate and the locus of acetyl-CoA action in the pyruvate carboxylase reaction (1992), Biochemistry, 31, 9445-9450.
[Thampy 1988] Thampy, K.G.; Huang, W.Y.; Wakil, S.J. A rapid purification method for rat liver pyruvate carboxylase and amino acid sequence analyses of NH2-terminal and biotin peptide (1988), Arch. Biochem. Biophys., 266, 270-276.
[Griffith 1989] Griffith, A.D.; Cyr, D.M.; Egan, S.G.; Tremblay, G.C. Inhibition of pyruvate carboxylase by sequestration of coenzyme A with sodium benzoate (1989), Arch. Biochem. Biophys., 269, 201-207.
[Werneburg 1993] Werneburg, B.G.; Ash, D.E. Chemical modifications of chicken liver pyruvate carboxylase: evidence for essential cysteine-lysine pairs and a reactive sulfhydryl-group (1993), Arch. Biochem. Biophys., 303, 214-221.
[Attwood 1996] Attwood, P.V.; Powell, M. Fluorescent labelling pf pyruvate carboxylase with 4-acetamido-4'-(iodoacetyl)-aminostilbene-2,2'-disulfonic acid (AIDA) provides a means of monitoring substrate binding (1996), Biochem. Soc. Trans., 24, 469S.
[Attwood 1991a] Attwood, P.V.; Graneri, B.D.L.A. The biotin-carboxylation reaction of pyruvate carboxylase: the roles of acetyl CoA, Mg2+ and biotin (1991), Biochem. Soc. Trans., 19, 231S.
[Salto 1990] Salto, R.; Lahoz, J.M.; del Mar Sola, M.; Oliver, J.; Vargas, A.M. Purification and characterization of pyruvate carboxylase from rat-kidney cortex (1990), Biochem. Arch., 6, 385-395.
[Graneri 1992] Graneri, B.D.L.A.; Sotzik, F.H.; Attwood, P.V. The effect of pH on the binding of ATP and phosphate in the biotin carboxylation reaction of pyruvate carboxylase (1992), Biochem. Soc. Trans., 21, 65S.
[Carver 1988] Carver, J.A.; Baldwin, G.S.; Keech, D.B.; Bais, R.; Wallace, J.C. Inactivation of chicken liver pyruvate carboxylase by 1,10-phenanthroline (1988), Biochem. J., 252, 501-507.
[Attwood 1995] Attwood, P.V. The structure and the mechanism of action of pyruvate carboxylase (1995), Int. J. Biochem. Cell Biol., 27, 231-249.
[Attwood 1992] Attwood, P.V.; Graneri, B.D.L.A. Bicarbonate-dependent ATP cleavage catalysed by pyruvate carboxylase in the absence of pyruvate (1992), Biochem. J., 287, 1011-1017.
[Attwood 1991b] Attwood, P.V.; Graneri, B.D.L.A. Pyruvate carboxylase catalysis of phosphate transfer between carbamoyl phosphate and ADP (1991), Biochem. J., 273, 443-448.
[Attwood 2002] Attwood, P.V.; Geeves, M.A. Changes in catalytic activity and association state of pyruvate carboxylase which are dependent on enzyme concentration (2002), Arch. Biochem. Biophys., 401, 63-72.
[Branson 2000] Branson, J.P.; Attwood, P.V. Effects of Mg2+ on the pre-steady-state kinetics of the biotin carboxylation reaction of pyruvate carboxylase (2000), Biochemistry, 39, 7480-7491.
[Sueda 2004] Sueda, S.; Islam, M.N.; Kondo, H. Protein engineering of pyruvate carboxylase (2004), Eur. J. Biochem., 271, 1391-1400.
[Liu 2002] Liu, Y.Q.; Jetton, T.L.; Leahy, J.L. beta-Cell adaptation to insulin resistance. Increased pyruvate carboxylase and malate-pyruvate shuttle activity in islets of nondiabetic Zucker fatty rats (2002), J. Biol. Chem., 277, 39163-39168.
[Yong-Biao 2004] Yong-Biao, J.; Islam, M.N.; Sueda, S.; Kondo, H. Identification of the catalytic residues involved in the carboxyl transfer of pyruvate carboxylase (2004), Biochemistry, 43, 5912-5920.
[Islam 2005] Islam, M.N.; Sueda, S.; Kondo, H. Construction of new forms of pyruvate carboxylase to assess the allosteric regulation by acetyl-CoA (2005), PROTEIN ENG. DES. SEL., 18, 71-78.
[Fransson 2006] Fransson, U.; Rosengren, A.H.; Schuit, F.C.; Renstroem, E.; Mulder, H. Anaplerosis via pyruvate carboxylase is required for the fuel-induced rise in the ATP:ADP ratio in rat pancreatic islets (2006), Diabetologia, 49, 1578-1586.
[Jensen 2006] Jensen, M.V.; Joseph, J.W.; Ilkayeva, O.; Burgess, S.; Lu, D.; Ronnebaum, S.M.; Odegaard, M.; Becker, T.C.; Sherry, A.D.; Newgard, C.B. Compensatory responses to pyruvate carboxylase suppression in islet beta-cells. Preservation of glucose-stimulated insulin secretion (2006), J. Biol. Chem., 281, 22342-22351.
[Jitrapakdee 2008] Jitrapakdee, S.; St Maurice, M.; Rayment, I.; Cleland, W.W.; Wallace, J.C.; Attwood, P.V. Structure, mechanism and regulation of pyruvate carboxylase (2008), Biochem. J., 413, 369-387.
[Xu 2008] Xu, J.; Han, J.; Long, Y.S.; Epstein, P.N.; Liu, Y.Q. The role of pyruvate carboxylase in insulin secretion and proliferation in rat pancreatic beta cells (2008), Diabetologia, 51, 2022-2030.
[Adina-Zada 2008] Adina-Zada, A.; Jitrapakdee, S.; Surinya, K.H.; McIldowie, M.J.; Piggott, M.J.; Cleland, W.W.; Wallace, J.C.; Attwood, P.V. Insights into the mechanism and regulation of pyruvate carboxylase by characterisation of a biotin-deficient mutant of the Bacillus thermodenitrificans enzyme (2008), Int. J. Biochem. Cell Biol., 40, 1743-1752.
[Hasan 2008] Hasan, N.M.; Longacre, M.J.; Stoker, S.W.; Boonsaen, T.; Jitrapakdee, S.; Kendrick, M.A.; Wallace, J.C.; MacDonald, M.J. Impaired anaplerosis and insulin secretion in insulinoma cells caused by small interfering RNA-mediated suppression of pyruvate carboxylase (2008), J. Biol. Chem., 283, 28048-28059.
[Xiang 2008] Xiang, S.; Tong, L. Crystal structures of human and Staphylococcus aureus pyruvate carboxylase and molecular insights into the carboxyltransfer reaction (2008), Nat. Struct. Mol. Biol., 15, 295-302.
[Yu 2009] Yu, L.P.; Xiang, S.; Lasso, G.; Gil, D.; Valle, M.; Tong, L. A symmetrical tetramer for S. aureus pyruvate carboxylase in complex with coenzyme A (2009), Structure, 17, 823-832.
[Wallace 2010] Wallace, J. My favorite pyruvate carboxylase (2010), IUBMB Life, 62, 535-538.
[Westerhold 2017] Westerhold, L.E.; Bridges, L.C.; Shaikh, S.R.; Zeczycki, T.N. Kinetic and thermodynamic analysis of acetyl-CoA activation of Staphylococcus aureus pyruvate carboxylase (2017), Biochemistry, 56, 3492-3506 .
[Lasso 2014] Lasso, G.; Yu, L.P.; Gil, D.; Lazaro, M.; Tong, L.; Valle, M. Functional conformations for pyruvate carboxylase during catalysis explored by cryoelectron microscopy (2014), Structure, 22, 911-922 .